Type: fusion protein
Organism: Homo sapiens

Targets:
[this fusion protein] up-regulates the activity of AEP complex (complex) by binding. PMID 19956800
[this fusion protein] up-regulates the activity of DOT1L by binding. PMID 23996074
[this fusion protein] increases the expression of HOXA9 by transcriptional regulation (indirect). PMID 14701735
[this fusion protein] increases the expression of MEIS1 by transcriptional regulation (indirect). PMID 14701735
[this fusion protein] represses the expression of CBFB by transcriptional regulation (indirect). PMID 24449215
[this fusion protein] represses the expression of Core Binding Factor complex (complex) by transcriptional regulation (indirect). PMID 24449215
[this fusion protein] represses the expression of RUNX1 by transcriptional regulation (indirect). PMID 24449215
[this fusion protein] represses the expression of miR-495 (microRNA) by transcriptional regulation (indirect). PMID 17996649

Regulator: MLL-ENL
Identifier: SIGNOR-FP7